Theophylline
Mus musculus, Comparative Toxicogenomics Database, MeSH D013806

Theophylline results in increased phosphorylation of protein:
- Gsk3b, Mapk1, Mapk3 (PMID 32001318)

Theophylline results in decreased secretion of protein:
- Il10, Il4, Tnf (PMID 11694023)

Theophylline results in increased expression of protein:
- Mitf, Tyr, Tyrp1 (PMID 32001318)

Theophylline results in increased secretion of protein:
- Il2 (PMID 11694023)

Theophylline results in increased expression of mRNA:
- Tyr (PMID 21071833)

Interactions in context:
- CYP1A2 protein affects the metabolism of Theophylline (PMID 15970798)
- Theophylline results in decreased activity of [GABRA1 protein binds to GABRB2 protein binds to GABRG2 protein] (PMID 11234751)
- HDC protein affects the susceptibility to Theophylline (PMID 12893847)

Effects on cell and tissue processes:
- Theophylline results in increased apoptotic process, in Cell Line, Tumor (PMID 11095404)
- Theophylline results in increased cell population proliferation, in B-Lymphocytes (PMID 11694023)
- Theophylline results in increased cell population proliferation, in T-Lymphocytes (PMID 11694023)
- Theophylline inhibits the reaction [Adenosine results in increased glycogen catabolic process], in Cerebral Cortex (PMID 3018195)
- Theophylline results in increased melanin biosynthetic process, in Melanocytes, Cell Line, Tumor (PMID 32001318)
- Theophylline results in decreased mitotic cell cycle, in Epidermis (PMID 4334033)
- Theophylline inhibits the reaction [12-acetoxyhawtriwaic acid lactone inhibits the reaction [TAC1 protein results in increased sensory perception of pain]], in Hindlimb (PMID 16636964)
